Relations of Homo sapiens SEC23A-AS1 in Comparative Toxicogenomics Database, through Pathway Commons

SEC23A-AS1 is affected by sodium arsenite [PMID 34032870].